Curated chemical-gene interactions, Comparative Toxicogenomics Database
Organism: Homo sapiens

Interactions in context:
- AKR1B1 protein affects the reduction of the compound (PMID 11306073)
- AKR1B1 protein results in increased reduction of the compound (PMID 9890881)

Compound: 2-pentenal (MeSH C064599)
